Anaerobic benzoate metabolism (SEED subsystem)

Functional roles, each with the reactions it catalyses.

Acetyl-CoA acetyltransferase (EC 2.3.1.9)
  rxn00178: 2 Acetyl-CoA <=> CoA + Acetoacetyl-CoA
  rxn00874: Acetyl-CoA + Butyryl-CoA <=> CoA + 3-Oxohexanoyl-CoA
3-hydroxybutyryl-CoA dehydrogenase (EC 1.1.1.157)
  rxn01452: NADP + (S)-3-Hydroxybutyryl-CoA <=> NADPH + H+ + Acetoacetyl-CoA
Enoyl-CoA hydratase (EC 4.2.1.17)
  rxn02167: (S)-3-Hydroxybutyryl-CoA <=> H2O + Crotonyl-CoA
  rxn02181: 3-Hydroxypropanoyl-CoA <=> H2O + Acrylyl-CoA
  rxn02911: (S)-3-Hydroxydodecanoyl-CoA <=> H2O + (2E)-Dodecenoyl-CoA
  rxn02934: 2-methyl-3-hydroxy-butyryl-CoA <=> H2O + Tiglyl-CoA
  rxn02949: H2O + Methacrylyl-CoA <=> (S)-3-Hydroxyisobutyryl-CoA
  rxn03240: (S)-3-Hydroxyhexadecanoyl-CoA <=> H2O + (2E)-Hexadecenoyl-CoA
  rxn03241: (S)-3-Hydroxytetradecanoyl-CoA <=> H2O + (2E)-Tetradecenoyl-CoA
  rxn03245: (S)-Hydroxydecanoyl-CoA <=> H2O + (2E)-Decenoyl-CoA
  rxn03247: (S)-Hydroxyoctanoyl-CoA <=> H2O + (2E)-Octenoyl-CoA

Class: Metabolism of Aromatic Compounds > Anaerobic degradation of aromatic compounds